# 8(R)-HPODE
KEGG compound C14831
Also called: (9Z,12Z)-(8R)-8-Hydroperoxyoctadeca-9,12-dienoic acid; (8R,9Z,12Z)-8-Hydroperoxyoctadeca-9,12-dienoate

Properties
  Formula: C18H32O4
  Exact mass: 312.2301
  Mol weight: 312.44

Reactions
  Linoleate + Oxygen <=> 8(R)-HPODE (R07061, EC 1.13.11.60)
  8(R)-HPODE <=> (7S,8S)-DiHODE (R07062, EC 5.4.4.6)
  8(R)-HPODE <=> 5S,8R-DiHODE (R09905, EC 5.4.4.5)

Pathways
  Linoleic acid metabolism (map00591)

Classification
  Lipids > FA  Fatty acyls > FA02 Octadecanoids > FA0200 Other Octadecanoids

Cross-references
  CAS: 143343-95-7
  PubChem: 17395829
  ChEBI: 34485
  LIPIDMAPS: LMFA02000113
  J-GLOBAL: J646.349E
